Caption: NO scavenging pathways in plant cells. (A) The interaction of reduced glutathione (GSH) and nitric oxide (NO) in the presence of light leads to the production of S-nitrosoglutathione (GSNO). In the next steps, GSNO can be converted to glutathione disulfide (GSSG) and ammonia (NH3). GSNO is involved in the S-nitrosylation of cysteine residues (Cys-SNO). (B) Phytoglobin (PGB)–NO cycle. Under hypoxic conditions, nitrate (NO3−) is reduced to nitrite (NO2−) in cytosol by nitrate reductase (NR). Then, NO2− is transported to the mitochondrion, where it is converted to NO via an alternative respiration pathway, resulting in the production of a negligible amount of adenosine triphosphate (ATP).
Paper: Nitric Oxide in Plant Functioning: Metabolism, Signaling, and Responses to Infestation with Ecdysozoa Parasites. Jakub Graska, et al. Biology (Basel). 2023 Jul;12(7):927. PMC10376146, F2
Pathway figure: Nitric Oxide in Plant Functioning: Metabolism, Signaling, and Responses to Infestation with Ecdysozoa Parasites
